# PSRC1
Type: protein
Organism: Homo sapiens
Identifier: Q6PGN9
Protein name: Proline/serine-rich coiled-coil protein 1

Curated causal relations that act on it:
CDK1 (Cyclin-dependent kinase 1) down-regulates the activity of PSRC1 by phosphorylation.
  Evidence (PMID 21473853; Homo sapiens): MT-polymerizing activity was decreased from samples with DDA3 phosphorylated by Cdk1 ( xref , lanes 4 vs 6) and Aurora A ( xref , lanes 14 vs 16). Taken together, the mitotic Cdk1 and Aurora A kinases inhibit MT polymerization activities and MT bundling activities of DDA3.